Candidate Homo sapiens genes, from OCR of the figure and alias matching: RBX1, KEAP1, CUL3
Candidate Mus musculus genes, from OCR of the figure and alias matching: Rbx1, Keap1, Cul3, 106821731

Caption: Under basal conditions, cytosolic repressor Kelch-like ECH-associated protein 1 (Keap1), a substrate adaptor protein for Cullin 3 (Cul3)/Rbx1 ubiquitin ligase, holds Nrf2 in the cytoplasm and promotes its ubiquitination followed by 26S proteasomal degradation [,]. In the presence of electrophilic and/or oxidative stimulus, Nrf2 is released from Keap1 and translocates to the nucleus where it recruits small Maf protein (sMaf) and binds with response element (ARE) in the promoter regions of its target genes, inducing their expression. Activation of Nrf2 pathway allows for cell adaptation and survival by regulating expression of antioxidans, anti-inflammatory and phase II detoxification enzymes such as superoxide dismutase (SOD), gluthatione S-transferase (GST), heme oxygenase-1 (HO-1), NAD(P)H-quinone oxidoreductase (NQO1), UDP-glucuronosyl transferases (UGT), γ-glutamylcysteine synthetase (γGCS) and efflux pumps like multidrug resistance-associated protein 2 (MRP2) and breast cancer resistance protein (BCRP). Proteins transcriptionally controlled by Nrf2 take part in biosynthesis, utilization and regeneration of glutathione, thioredoxin, and NADPH resulting in restoration of cellular redox homeostasis.
Paper: Inhibition of cancer antioxidant defense by natural compounds. Alicja Sznarkowska, et al. Oncotarget. 2017 Feb 28;8(9):15996-16016. PMC5362541, F2
Pathway figure: Inhibition of cancer antioxidant defense by natural compounds
